Subunit: MBL2
Organism: Homo sapiens

Complexes listed under this subunit:
MBL2-MASP2 lectin-protease complex: MASP2 x2, MBL2 [ComplexPortal, KEGG-MEDICUS; PMID 27104295, 26489954, 25579818, 23386610, 22691502, 14755292, 22966085, 7634089; PDB:1szb, PDB:1hup]
MBL2-MASP1 lectin-protease complex: MBL2, MASP1 x2 [ComplexPortal, KEGG-MEDICUS; PMID 27104295, 26489954, 25579818, 23386610, 22691502, 14755292, 22966085, 7634089; PDB:3gov, PDB:1hup, PDB:3dem, PDB:4aqb]